MNXR196969: reaction in the MetaNetX namespace

Reaction: tirandamycin E (MNXM1368606) + Acceptor (MNXM8975) = Tirandamycin A (MNXM165184) + a reduced two electron carrier (MNXM36)
Not balanced or not checked.
Compounds:
- tirandamycin E (MNXM1368606; metacycM:CPD-18215), C22H29NO7, charge 0, SMILES CC(/C=C/C(O)=C1\C(=O)CNC1=O)=C\[C@@H](C)[C@H]1OC2(C)OC([C@@H](O)C3O[C@@]32C)[C@@H]1C
- Acceptor (MNXM8975; keggC:C00028)
- Tirandamycin A (MNXM165184; chebi:205849), C22H27NO7, charge 0, SMILES CC(/C=C/C(O)=C1/C(=O)CNC1=O)=C\[C@@H](C)[C@H]1O[C@@]2(C)O[C@H](C(=O)[C@@H]3O[C@@]32C)[C@@H]1C
- a reduced two electron carrier (MNXM36; metacycM:Donor-H2), H4*, charge 0, SMILES [H][*]([H])([H])[H]

The same reaction in each source database:
- MetaCyc RXN-16894: tirandamycin E + an oxidized electron carrier = tirandamycin A + a reduced two electron carrier
